# PKC

Organism: Canis lupus familiaris
Source: iPTMnet
Note: the organism is that of the substrates

Substrates (phosphorylation sites) (2):
- FXYD1 (FXYD domain containing ion transport regulator 1): S83 (UniProt); S88 (UniProt); T89 (UniProt); PMID 16943195, 19339511
- VASP (vasodilator stimulated phosphoprotein): S160 (UniProt); PMID 15096524
